Organisms with evidence: Agrius cingulata, Amauroascus aureus, Aphanoascus hispanicus, Aphanoascus saturnoideus, Aphanoascus terreus, Aphanoascus verrucosus, Bos taurus, Chrysosporium keratinophilum, Coccinella, Dichotomomyces cejpii, Gallus gallus, Graphiola phoenicis, Homo sapiens, Ipomoea batatas, Medicago sativa, Monascus pilosus, Monascus purpureus, Monascus ruber, Myxotrichum chartarum, Myxotrichum stipitatum, Neogymnomyces demonbreunii, Neurospora crassa, Ovis aries, Rana catesbeiana, Schizosaccharomyces pombe, Solanum tuberosum, Sphinx ligustri, Spinacia oleracea, Sus scrofa, Tilletia caries, Ustilago cynodontis, Ustilago hordei, Ustilago maydis, Ustilago nuda, Ustilago sphaerogena, Ustilago syntherismae, Zea mays
Source: MetaCyc

Reactions in order:
1. (2E,6E)-farnesyl diphosphate + 7 isopentenyl diphosphate => all-trans-decaprenyl diphosphate + 7 diphosphate (EC 2.5.1.91)
   enzyme: decaprenyl diphosphate synthase [Homo sapiens], encoded by PDSS1 (Q5T2R2) + PDSS2 (Q86YH6)
2. all-trans-decaprenyl diphosphate + 4-hydroxybenzoate => 3-decaprenyl-4-hydroxybenzoate + diphosphate (EC 2.5.1.39)
   enzyme: 4-hydroxybenzoate decaprenyltransferase [Cereibacter sphaeroides], encoded by ubiA (Q3IZ43)
   enzyme: 4-hydroxybenzoate decaprenyltransferase [Homo sapiens], encoded by COQ2 (Q96H96), UBIAD1 (Q9Y5Z9)
   enzyme: 4-hydroxybenzoate decaprenyltransferase [Homo sapiens], encoded by COQ2 (O95331); located in membrane
3. 3-decaprenyl-4-hydroxybenzoate + oxygen + NADPH + H+ => 3,4-dihydroxy-5-all-trans-decaprenylbenzoate + H2O + NADP+ (EC 1.14.13.M81)
   enzyme: 3-decaprenyl-4-hydroxybenzoate hydroxylase [Homo sapiens], encoded by COQ6 (CGI-10)
4. S-adenosyl-L-methionine + 3,4-dihydroxy-5-all-trans-decaprenylbenzoate => H+ + 3-methoxy-4-hydroxy-5-all-trans-decaprenylbenzoate + S-adenosyl-L-homocysteine (EC 2.1.1.114)
   enzyme: decaprenyldihydroxybenzoate methyltransferase [Homo sapiens], encoded by COQ3 (UG0215E05); located in mitochondrial inner membrane, mitochondrion
5. H+ + 3-methoxy-4-hydroxy-5-all-trans-decaprenylbenzoate => 6-(all-trans-decaprenyl)-2-methoxy-phenol + CO2 (EC 4.1.1.-)
   no enzyme is linked to this step in the database
6. 6-(all-trans-decaprenyl)-2-methoxy-phenol + oxygen + NADPH + H+ => all trans-decaprenyl-2-methoxy-6-1,4-benzoquinol + H2O + NADP+ (EC 1.14.13.M56)
   enzyme: 2-methoxy-6-(all-trans-decaprenyl)phenol 4-hydroxylase [Cereibacter sphaeroides], encoded by ubiL1 (Q3J6F1)
7. S-adenosyl-L-methionine + all trans-decaprenyl-2-methoxy-6-1,4-benzoquinol => H+ + 6-methoxy-3-methyl-2-all-trans-decaprenyl-1,4-benzoquinol + S-adenosyl-L-homocysteine (EC 2.1.1.201)
   enzyme: 6-decaprenyl-2-methoxy-1,4-benzoquinol methylase [Cereibacter sphaeroides], encoded by ubiE (RHOS4_29510)
   enzyme: ubiquinone biosynthesis methyltransferase [Homo sapiens], encoded by COQ5 (Q5HYK3)
8. 6-methoxy-3-methyl-2-all-trans-decaprenyl-1,4-benzoquinol + oxygen + a reduced unknown electron carrier => 3-demethylubiquinol-10 + H2O + an oxidized unknown electron carrier (EC 1.14.99.60)
   enzyme: 5-demethoxyubiquinol hydroxylase [Homo sapiens], encoded by COQ7 (Q99807)
   enzyme: 5-demethoxyubiquinol-10 5-hydroxylase [Cereibacter sphaeroides], encoded by ubiL2 (Q3J5B6)
   enzyme: 5-demethoxyubiquinol-10 5-hydroxylase [Homo sapiens], encoded by COQ7 (Q9BTT7); located in mitochondrion
9. S-adenosyl-L-methionine + 3-demethylubiquinol-10 => H+ + ubiquinol-10 + S-adenosyl-L-homocysteine (EC 2.1.1.64)
   enzyme: 3-demethylubiquinone-10 3-O-methyltransferase [Homo sapiens], encoded by COQ3 (UG0215E05); located in mitochondrial inner membrane, mitochondrion
   enzyme: 3-demethylubiquinol-10 3-O-methyltransferase [Cereibacter sphaeroides], encoded by ubiG (RHOS4_27910)

Genes (13): PDSS1, PDSS2, ubiA, COQ2, UBIAD1, COQ6, COQ3, ubiL1, ubiE, COQ5, COQ7, ubiL2, ubiG

Pathway name: ubiquinol-10 biosynthesis (late decarboxylation)

Identifier: PWY-5872
Synonyms: Q10 biosynthesis; ubiquinone-10 biosynthesis (eukaryotic); ubiquinol-10 biosynthesis (eukaryotic)
Pathway class: Ubiquinol Biosynthesis
Expected taxonomic range: Eukaryota
References: PMID 13713121, 10768477, 13673033, 16400613, 14519123, 9133618

Summary:
General Background

Ubiquinone (also known as coenzyme Q) is an isoprenoid quinone that functions as an electron carrier in membranes. In eukaryotes ubiquinone is found mostly within the inner mitochondrial membrane, where it functions in respiratory electron transport, transferring two electrons from either complex I (NADH dehydrogenase) or complex II (succinate-ubiquinone reductase) to complex III (bc1 complex). The quinone nucleus of ubiquinone is derived directly from 4-hydroxybenzoate, while the isoprenoid subunits of the polyisoprenoid tail are synthesized via the methylerythritol phosphate pathway I, which feeds isoprene units into the Polyprenyl Biosynthesis pathways.

The number of isoprenoid subunits in the ubiquinone side chain vary in different species. For example, Saccharomyces cerevisiae has 6 such subunits, Escherichia coli K-12 has 8, rat and mouse have 9, and Homo sapiens has 10. The ubiquinones are often named according to the number of carbons in the side chain (e.g. ubi-30) or the number of isoprenoid subunits (e.g. Q-10).

Following addition of the polyprenyl tail, the product (4-hydroxy-3-polyprenylbenzoate), is processed in three steps, namely decarboxylation, oxidation, and methylation. The prokaryotic and eukaryotic pathways differ in the order of these steps: in eukaryotes the compound is oxidized and methylated prior to decarboxylation; in prokaryotes the compound is first decarboxylated, followed by oxidation and methylation [Shepherd96].

The ubiquinone biosynthesis pathway has been elucidated primarily by the use of mutant strains that accumulate pathway intermediates; some of the enzymes in this pathway have not been biochemically characterized.

About This Pathway

ubiquinone-10 (Q-10) is the main quinone in many eukaryotic organisms, including humans.

Lower eukaryotes that were reported to contain Q-10 include the mold Neurospora crassa [PMID 13673033], the fission yeast Schizosaccharomyces pombe [PMID 9133618, 14519123], many species of smut fungi from the genus Ustilago and related species, such as Graphiola phoenicis and Tilletia caries [Sugiyama88], and fungi belonging to the orders Onygenales and Eurotiales [PMID 10768477].

Higher eukaryotes that are known to synthesize Q-10 include green plants, such as Spinacia oleracea (spinach), Medicago sativa (alfalfa), Solanum tuberosum (potato) and Zea mays (corn) [PMID 13673033], insects, such as the Lepitopteran Sphinx ligustri, the hawk-moth Agrius cingulata and the Cleopteran Coccinella [PMID 13713121], amphibians (such as the bull frog Rana catesbeiana) [PMID 13673033], birds (such as the chicken Gallus gallus) [PMID 13673033], and mammals, including Bos taurus (cow), Ovis aries (sheep), Sus scrofa (pig) and humans [PMID 13673033].

For the biosynthesis of Q-10 in prokaryotes, see ubiquinol-10 biosynthesis (prokaryotic).
